C1x-C2x:*-*:C1y+N1y-C2y+N1y; C1y-C2y:*-*:C1x+C1y+C1y-C2x+C1y+C1y
KEGG reaction class RC01478 (atom-type changes at the reaction centre, the different atoms and the matched atoms)

[Substrate-product pairs]
Ajmalicine / Cathenamine
Cathenamine / Tetrahydroalstonine
19-epi-Cathenamine / 19-epi-Ajmalicine

[Reactions]
Cathenamine + NADPH + H+ <=> Ajmalicine + NADP+ (R05847)
Cathenamine + NADPH + H+ <=> Tetrahydroalstonine + NADP+ (R05848)
19-epi-Cathenamine + NADPH + H+ <=> 19-epi-Ajmalicine + NADP+ (R05874)

[Pathways]
Indole alkaloid biosynthesis (rn00901)
Metabolic pathways (rn01100)
Biosynthesis of secondary metabolites (rn01110)
